Olfr761 (MGI:MGI:3030595)
GO-CAM causal activity model. Organism: Mus musculus.

Annotated activities:
- Or14j8 acts causally upstream of or within G protein-coupled receptor signaling pathway [PMID 14611657]
- Or14j8 acts causally upstream of or within sensory perception of smell [PMID 14611657]
- Or14j8 has olfactory receptor activity [PMID 14611657]
Other statements:
- Or14j8 (located in membrane) [PMID 14611657]